Organism: Homo sapiens
Source: ICELLNET complex, subfamily

Members (46):
1. ACKR1, ACKR2, ACKR4, CCL1, CCL11, CCL13, CCL14, CCL15, CCL16, CCL17, CCL18, CCL19, CCL2, CCL20, CCL21, CCL22, CCL23, CCL24, CCL25, CCL26, CCL27, CCL28, CCL3, CCL3L1, CCL4, CCL4L1, CCL5, CCL7, CCL8, CCR1, CCR10, CCR2, CCR3, CCR4, CCR5, CCR6, CCR7, CCR8, CCR9, CCRL2, CX3CR1, CXCR3, FPR2, HRH4, PITPNM3, RARRES2

Category: CC